Hydroxydocosahexaenoates
========================

SwissLipids class SLM:000501312.
Parent class: Docosanoid derivatives
ChEBI: CHEBI:131867
Lipid structures in the class: 6